Pathway figure: Evidence of Horizontal Gene Transfer of 50S Ribosomal Genes rplB, rplD, and rplY in Neisseria gonorrhoeae
Paper: Evidence of Horizontal Gene Transfer of 50S Ribosomal Genes rplB, rplD, and rplY in Neisseria gonorrhoeae. Sheeba Santhini Manoharan-Basil, et al. Front Microbiol. 2021;12:683901. PMC8222677, F3

Caption: Azithromycin action pathway. (A) Azithromycin targets the protein synthesis of bacteria by binding to the 50S subunit of the bacterial ribosome near the polypeptide exit tunnel. Efflux pumps, such as MtrCDE protect N. gonorrhoeae from antimicrobials. (B) The ribosome nascent chain tunnel environment in Staphylococcus aureus. Left: The 70S S. aureus (SA_WT) ribosome where the large subunit is shown in light gray and the small subunit is shown in dark gray (PDBID 5TCU). The A-site, P-site, and E-site docked tRNA molecules (from PDBID 5JTE) are shown in blue, green, and magenta, respectively. The surface of a nascent chain within the peptide exit tunnel is shown in yellow. Bound macrolide (erythromycin) is shown in red, uL4, uL22, uL23, and uL24 are shown in brown, orange, teal, and khaki, respectively. Right: zoom into the macrolide binding site at the upper tunnel. Figure reproduced with permission from . This image is distributed under the terms of the Creative Commons Attribution Non-Commercial 4.0 International license (CC-BY-NC), a copy of which is available at https://creativecommons.org/licenses/by/4.0/. (C) Assembly map of 50S subunit of E. coli ribosomes. The main fragments of 23S rRNA (13S, 8S, and 12S) are indicated (top bar) as well as the ribosomal proteins (circles). The arrows denote the direction of the dependence of ribosomal proteins. Proteins in the dotted triangle are important for mediating the binding of 5S rRNA to 23S rRNA. Proteins colored in green and yellow were analyzed in the present study. Proteins with evidence of horizontal gene transfer (HGT) are colored in yellow. L31 and L31-Type B proteins are not depicted. Figure adapted with permission from .
